# Erythromycin estolate
KEGG compound C08031
Also called: Erythromycin estorate

Properties
Formula: C40H71NO14. C12H26O4S
Exact mass: 1055.6426
Mol weight: 1056.39

Classification
Lipids > PK  Polyketides > PK04 Macrolides and lactone polyketides

Comment
Same as: D00851

Cross-references
CAS: 3521-62-8
PubChem: 10231
ChEBI: 4846
LIPIDMAPS: LMPK04000015
J-GLOBAL: J383.158B
